hsa-miR-619-5p
Homo sapiens, miRTarBase

Content: experimentally tested microRNA to target interactions; genes are those of the organism named

Weak evidence from HITS-CLIP, PMID 19536157 (16):
ABHD12 ACOX1 AJAP1 CDIPT F9 LETM2 MAPKAPK5 NCAPG2 NUP98 PDE4C PPP1R16B RAB21 TMBIM4 TMEM120B XPNPEP3 ZNF85

Weak evidence from HITS-CLIP, PMID 21572407 (1):
- PCNX2 (pecanex 2)

Weak evidence from HITS-CLIP, PMID 22927820 (4):
- SLC35F6 (solute carrier family 35 member F6)
- SEPTIN6 (septin 6)
- LIAS (lipoic acid synthetase)
- MTMR9 (myotubularin related protein 9)

Weak evidence from HITS-CLIP, PMID 23313552 (131):
- ABCG8 (ATP binding cassette subfamily G member 8)
- ABHD18 (abhydrolase domain containing 18)
- ACOT9 (acyl-CoA thioesterase 9)
- ADO (2-aminoethanethiol dioxygenase)
- AGMAT (agmatinase (putative))
- AIFM2 (AIF family member 2, ferroptosis suppressor)
- ANKS4B (ankyrin repeat and sterile alpha motif domain containing 4B)
- APEX2 (apurinic/apyrimidinic endodeoxyribonuclease 2)
- ARGFX (arginine-fifty homeobox)
- ASB16 (ankyrin repeat and SOCS box containing 16)
- BKGD (beta-keto-L-gulonate decarboxylase)
- C15orf40 (chromosome 15 open reading frame 40)
- C1orf50 (chromosome 1 open reading frame 50)
- CCDC125 (coiled-coil domain containing 125)
- CCDC198 (coiled-coil domain containing 198)
- CCS (copper chaperone for superoxide dismutase)
- CD28 (CD28 molecule)
- CEP104 (centrosomal protein 104)
- CFAP68 (cilia and flagella associated protein 68)
- CLPX (caseinolytic mitochondrial matrix peptidase chaperone subunit X)
- CPT1A (carnitine palmitoyltransferase 1A)
- CXorf38 (chromosome X open reading frame 38)
- DDI2 (DDI proteasomal shuttling factor 2)
- DNAJB4 (DnaJ heat shock protein family (Hsp40) member B4)
- DNAL1 (dynein axonemal light chain 1)
- EIF2B2 (eukaryotic translation initiation factor 2B subunit beta)
- EPG5 (ectopic P-granules 5 autophagy tethering factor)
- ESR2 (estrogen receptor 2)
- F2RL1 (F2R like trypsin receptor 1)
- FAAP24 (FA core complex associated protein 24)
- FOXRED2 (FAD dependent oxidoreductase domain containing 2)
- GABPB1 (GA binding protein transcription factor subunit beta 1)
- GDF5-AS1 (GDF5 antisense RNA 1)
- GK5 (glycerol kinase 5)
- GNB5 (G protein subunit beta 5)
- GPR137B (G protein-coupled receptor 137B)
- GPRIN3 (GPRIN family member 3)
- GTF2H3 (general transcription factor IIH subunit 3)
- GTF2IRD2 (GTF2I repeat domain containing 2)
- GTF2IRD2B (GTF2I repeat domain containing 2B)
- HS3ST1 (heparan sulfate-glucosamine 3-sulfotransferase 1)
- IFIT3 (interferon induced protein with tetratricopeptide repeats 3)
- IRAK4 (interleukin 1 receptor associated kinase 4)
- ISCA2 (iron-sulfur cluster assembly 2)
- KCND3 (potassium voltage-gated channel subfamily D member 3)
- KDSR (3-ketodihydrosphingosine reductase)
- KIAA1549 (KIAA1549)
- LDHD (lactate dehydrogenase D)
- LIMD1 (LIM domain containing 1)
- LINC00598 (long independently transcribed non-coding RNA 598)
- LRIF1 (ligand dependent nuclear receptor interacting factor 1)
- LRRD1 (leucine rich repeats and death domain containing 1)
- LY6G5B (lymphocyte antigen 6 family member G5B)
- MAN2B2 (mannosidase alpha class 2B member 2)
- MBD1 (methyl-CpG binding domain protein 1)
- METTL8 (methyltransferase 8, tRNA N3-cytidine)
- MICA (MHC class I polypeptide-related sequence A)
- MOB3A (MOB kinase activator 3A)
- MRI1 (methylthioribose-1-phosphate isomerase 1)
- MRPL37 (mitochondrial ribosomal protein L37)
- MTRFR (mitochondrial translation release factor in rescue)
- MYLK3 (myosin light chain kinase 3)
- MYO1F (myosin IF)
- MYPN (myopalladin)
- NUGGC (nuclear GTPase, germinal center associated)
- OCIAD1 (OCIA domain containing 1)
- ORAI2 (ORAI calcium release-activated calcium modulator 2)
- PARD3 (par-3 family cell polarity regulator)
- PCP4L1 (Purkinje cell protein 4 like 1)
- PDHB (pyruvate dehydrogenase E1 subunit beta)
- PIGO (phosphatidylinositol glycan anchor biosynthesis class O)
- PLAA (phospholipase A2 activating protein)
- POLM (DNA polymerase mu)
- PRXL2A (peroxiredoxin like 2A)
- PTGIS (prostaglandin I2 synthase)
- PTPN4 (protein tyrosine phosphatase non-receptor type 4)
- RABGAP1L (RAB GTPase activating protein 1 like)
- RBM41 (RNA binding motif protein 41)
- RFK (riboflavin kinase)
- RNF19B (ring finger protein 19B)
- RNF34 (ring finger protein 34)
- RPL14 (ribosomal protein L14)
- RTN2 (reticulon 2)
- SANBR (SANT and BTB domain regulator of CSR)
- SELENOI (selenoprotein I)
- SERINC1 (serine incorporator 1)
- SF3B3 (splicing factor 3b subunit 3)
- SGTB (small glutamine rich tetratricopeptide repeat co-chaperone beta)
- SH3BP5 (SH3 domain binding protein 5)
- SLC25A33 (solute carrier family 25 member 33)
- SLC43A3 (solute carrier family 43 member 3)
- SLC6A4 (solute carrier family 6 member 4)
- SLC7A11 (solute carrier family 7 member 11)
- SNIP1 (Smad nuclear interacting protein 1)
- SPEM1 (spermatid maturation 1)
- SPRING1 (SREBF pathway regulator in golgi 1)
- STX4 (syntaxin 4)
- SUGP1 (SURP and G-patch domain containing 1)
- SYNPO2L (synaptopodin 2 like)
- TENT4B (terminal nucleotidyltransferase 4B)
- THAP6 (THAP domain containing 6)
- THEM4 (thioesterase superfamily member 4)
- TIMM10 (translocase of inner mitochondrial membrane 10)
- TIPE1 (TNF alpha induced protein 8 like 1)
- TLR7 (toll like receptor 7)
- TMEM127 (transmembrane protein 127)
- TNIP3 (TNFAIP3 interacting protein 3)
- TRAF3IP2 (TRAF3 interacting protein 2)
- TRIM58 (tripartite motif containing 58)
- TRIOBP (TRIO and F-actin binding protein)
- TSPAN6 (tetraspanin 6)
- UACA (uveal autoantigen with coiled-coil domains and ankyrin repeats)
- UBE2B (ubiquitin conjugating enzyme E2 B)
- UBE2V2 (ubiquitin conjugating enzyme E2 V2)
- UBOX5 (U-box domain containing 5)
- USP15 (ubiquitin specific peptidase 15)
- VPS53 (VPS53 subunit of GARP complex)
- WDR53 (WD repeat domain 53)
- WFDC6 (WAP four-disulfide core domain 6)
- WRN (WRN RecQ like helicase)
- WWC1 (WW and C2 domain containing 1)
- XTBD1 (XRN2 binding domain containing 1)
- ZBTB25 (zinc finger and BTB domain containing 25)
- ZMAT3 (zinc finger matrin-type 3)
- ZNF347 (zinc finger protein 347)
- ZNF446 (zinc finger protein 446)
- ZNF578 (zinc finger protein 578)
- ZNF665 (zinc finger protein 665)
- ZNF7 (zinc finger protein 7)
- ZNF707 (zinc finger protein 707)
- ZNF865 (zinc finger protein 865)

Weak evidence from HITS-CLIP, PMID 23706177 (6):
RAB42, N4BP2L2, ZNF785, ABI2, WDR73, RMND1

Weak evidence from HITS-CLIP, PMID 23824327 (85):
- ZNF626 (zinc finger protein 626)
- CRY2 (cryptochrome circadian regulator 2)
- MFSD2A (MFSD2 lysolipid transporter A, lysophospholipid)
- CYP27C1 (cytochrome P450 family 27 subfamily C member 1)
- POLR3F (RNA polymerase III subunit F)
- FBXO47 (F-box protein 47)
- NMNAT1 (nicotinamide nucleotide adenylyltransferase 1)
- TREM1 (triggering receptor expressed on myeloid cells 1)
- TENT5B (terminal nucleotidyltransferase 5B)
- GOLGA2 (golgin A2)
- POLQ (DNA polymerase theta)
- ACAP2 (ArfGAP with coiled-coil, ankyrin repeat and PH domains 2)
- ICA1L (islet cell autoantigen 1 like)
- RPL7L1 (ribosomal protein L7 like 1)
- TRPC4AP (transient receptor potential cation channel subfamily C member 4 associated protein)
- SEC14L4 (SEC14 like lipid binding 4)
- ZNF48 (zinc finger protein 48)
- FOXO3 (forkhead box O3)
- PLAAT3 (phospholipase A and acyltransferase 3)
- ASB8 (ankyrin repeat and SOCS box containing 8)
- PGBD4 (piggyBac transposable element derived 4)
- LCTL (lactase like)
- DSTYK (dual serine/threonine and tyrosine protein kinase)
- SHROOM3 (shroom family member 3)
- ZDHHC15 (zDHHC palmitoyltransferase 15)
- GJD3 (gap junction protein delta 3)
- ARHGEF39 (Rho guanine nucleotide exchange factor 39)
- ATCAY (ATCAY kinesin light chain interacting caytaxin)
- TTC4 (tetratricopeptide repeat domain 4)
- CERS4 (ceramide synthase 4)
- CBX5 (chromobox 5)
- SLFN13 (schlafen family member 13)
- SENP8 (SUMO peptidase family member, NEDD8 specific)
- AKIRIN1 (akirin 1)
- NME6 (NME/NM23 nucleoside diphosphate kinase 6)
- GATAD1 (GATA zinc finger domain containing 1)
- RNF216 (ring finger protein 216)
- PNRC1 (proline rich nuclear receptor coactivator 1)
- SLC25A37 (solute carrier family 25 member 37)
- IMP4 (IMP U3 small nucleolar ribonucleoprotein 4)
- FFAR4 (free fatty acid receptor 4)
- GRWD1 (glutamate rich WD repeat containing 1)
- POC1A (POC1 centriolar protein A)
- ZNF878 (zinc finger protein 878)
- RNF152 (ring finger protein 152)
- TIAL1 (TIA1 cytotoxic granule associated RNA binding protein like 1)
- CYB5A (cytochrome b5 type A)
- SIRAL2 (SIR2 antiphage like 2)
- CSNK1E (casein kinase 1 epsilon)
- PRPF38A (pre-mRNA processing factor 38A)
- PGK1 (phosphoglycerate kinase 1)
- AP1M1 (adaptor related protein complex 1 subunit mu 1)
- ANO7 (anoctamin 7)
- LNPK (lunapark, ER junction formation factor)
- GTF2H2C (GTF2H2 family member C)
- BHMT2 (betaine--homocysteine S-methyltransferase 2)
- EMC7 (ER membrane protein complex subunit 7)
- TPST2 (tyrosylprotein sulfotransferase 2)
- EMC3 (ER membrane protein complex subunit 3)
- NEGR1 (neuronal growth regulator 1)
- HMGN5 (high mobility group nucleosome binding domain 5)
- TASL (TLR adaptor interacting with endolysosomal SLC15A4)
- TLCD2 (TLC domain containing 2)
- DHODH (dihydroorotate dehydrogenase (quinone))
- ZNF689 (zinc finger protein 689)
- MOCS3 (molybdenum cofactor synthesis 3)
- ELOC (elongin C)
- MACF1 (microtubule actin crosslinking factor 1)
- GRM6 (glutamate metabotropic receptor 6)
- POPDC1 (popeye domain cAMP effector 1)
- ULBP3 (UL16 binding protein 3)
- COL9A2 (collagen type IX alpha 2 chain)
- RGS6 (regulator of G protein signaling 6)
- PEX26 (peroxisomal biogenesis factor 26)
- CEP135 (centrosomal protein 135)
- DPP9 (dipeptidyl peptidase 9)
- A4GALT (alpha 1,4-galactosyltransferase (P1PK blood group))
- PDCD4 (programmed cell death 4)
- MTHFD2 (methylenetetrahydrofolate dehydrogenase (NADP+ dependent) 2, methenyltetrahydrofolate cyclohydrolase)
- RBM3 (RNA binding motif protein 3)
- APOLD1 (apolipoprotein L domain containing 1)
- THAP1 (THAP domain containing 1)
- RBL1 (RB transcriptional corepressor like 1)
- ZNF554 (zinc finger protein 554)
- HOOK3 (hook microtubule tethering protein 3)

Weak evidence from HITS-CLIP, PMID 24906430 (1):
TMOD3

Weak evidence from HITS-CLIP, PMID 27418678 (11):
- SP2 (Sp2 transcription factor)
- FXN (frataxin)
- LRRC58 (leucine rich repeat containing 58)
- ZNF257 (zinc finger protein 257)
- DNAAF10 (dynein axonemal assembly factor 10)
- CAPZA2 (capping actin protein of muscle Z-line subunit alpha 2)
- DCPH1 (damage control phosphatase 1)
- MPPE1 (metallophosphoesterase 1)
- C17orf75 (chromosome 17 open reading frame 75)
- MRPS10 (mitochondrial ribosomal protein S10)
- SLC44A4 (solute carrier family 44 member 4)

Weak evidence from PAR-CLIP, PMID 20371350 (2):
- MKI67 (marker of proliferation Ki-67)
- VDAC2 (voltage dependent anion channel 2)

Weak evidence from PAR-CLIP, PMID 21572407 (4):
- SAMD8 (sterile alpha motif domain containing 8)
- F2RL3 (F2R like thrombin or trypsin receptor 3)
- TRIM4 (tripartite motif containing 4)
- HSPA4L (heat shock protein family A (Hsp70) member 4 like)

Weak evidence from PAR-CLIP, PMID 22012620 (8):
- CALHM5 (calcium homeostasis modulator family member 5)
- FHDC1 (FH2 domain containing 1)
- MOGAT1 (monoacylglycerol O-acyltransferase 1)
- MPLKIP (M-phase specific PLK1 interacting protein)
- SLC35E2A (solute carrier family 35 member E2A (pseudogene))
- SURF6 (surfeit 6)
- TXK (TXK tyrosine kinase)
- WDR97 (WD repeat domain 97)

Weak evidence from PAR-CLIP, PMID 22100165 (4):
- EMC1 (ER membrane protein complex subunit 1)
- HRH1 (histamine receptor H1)
- SRGAP2 (SLIT-ROBO Rho GTPase activating protein 2)
- THSD4 (thrombospondin type 1 domain containing 4)

Weak evidence from PAR-CLIP, PMID 22291592 (1):
- TXNRD2 (thioredoxin reductase 2)

Weak evidence from PAR-CLIP, PMID 23446348 (98):
AGO3, AHI1, ANKRD62, ARLN, ASH2L, BCAS4, BCL2L2, C1orf220, CACYBP, CALCOCO2, CASP16P, CCDC30, CCL5, CEP72, CEP78, CHST6, CIAO1, CLDN19, CNKSR3, COMTD1, COX19, CRCP, CREB1, CRISPLD2, CYCS,
DCTN6, DNAJC10, EFCAB11, EIF4E, FANCA, FIG4, FOS, FOXK1, GADL1, GARIN1A, GGA2, GPR155, H2AC8, HIP1, HMGB1, HSPE1-MOB4, HYCC2, IL6R, IPO9, IVD, KCNK6, KCNMB1, KCTD21, KIF6, KPNA6,
MED18, MFN1, MINDY2, MOB4, NEK8, NKAP, NT5C2, PLA2G12A, PLPBP, POLR3A, PRIM1, PRPF4, QRFPR, RAB11FIP4, RAB4A, RESF1, SAV1, SBNO1, SDHAF1, SEPTIN14, SERF2, SLC1A5, SLC25A15, SLC28A1, SLC2A8,
SLC30A2, SPHAR, STX17, TAOK1, THOC5, TNRC6B, TRIM72, TRIM73, TRIM74, TRPM1, TSLIG2, TTF2, TTLL12, TYRO3, UBXN2A, WSB1, YIPF4, ZFP14, ZNF460, ZNF526, ZNF563, ZNF682, ZNF708

Weak evidence from PAR-CLIP, PMID 23592263 (17):
- ACSBG1 (acyl-CoA synthetase bubblegum family member 1)
- CNNM4 (cyclin and CBS domain divalent metal cation transport mediator 4)
- CTC1 (CST telomere replication complex component 1)
- CYP1B1 (cytochrome P450 family 1 subfamily B member 1)
- DHX40 (DEAH-box helicase 40)
- GTPBP2 (GTP binding protein 2)
- IFNLR1 (interferon lambda receptor 1)
- LIX1L (limb and CNS expressed 1 like)
- MIMS1 (mitochondrial inner membrane structural 1)
- PER1 (period circadian regulator 1)
- PHF5A (PHD finger protein 5A)
- PIK3C2B (phosphatidylinositol-4-phosphate 3-kinase catalytic subunit type 2 beta)
- PPM1F (protein phosphatase, Mg2+/Mn2+ dependent 1F)
- SLC7A5 (solute carrier family 7 member 5)
- TBL1XR1 (TBL1X/Y related 1)
- ZBTB38 (zinc finger and BTB domain containing 38)
- ZNF275 (zinc finger protein 275)

Weak evidence from PAR-CLIP, PMID 23708386 (2):
VPS26C CNGA2

Weak evidence from PAR-CLIP, PMID 24398324 (1):
- KRAS (KRas proto-oncogene, GTPase)

Weak evidence from PAR-CLIP, PMID 26701625 (13):
- RPS6KA4 (ribosomal protein S6 kinase A4)
- ILF3 (interleukin enhancer binding factor 3)
- GPAT4 (glycerol-3-phosphate acyltransferase 4)
- YY1 (YY1 transcription factor)
- CTSA (cathepsin A)
- AGO2 (argonaute RISC catalytic component 2)
- HOXB6 (homeobox B6)
- POLL (DNA polymerase lambda)
- SYNJ2BP (synaptojanin 2 binding protein)
- DCBLD2 (discoidin, CUB and LCCL domain containing 2)
- PHB2 (prohibitin 2)
- PCGF3 (polycomb group ring finger 3)
- RBM20 (RNA binding motif protein 20)

Weak evidence from PAR-CLIP, PMID 27292025 (20):
AGO4 ALDOA BMPR1A BTG2 C11orf98 DUSP18 ECHDC3 GJC1 GMEB1 KIF3A MTDH RFC2 SLC12A6 STRIP2 TBXA2R TPMT TRIM65 TXNL4A ZNF623 ZNF70
